# GREM1 (gremlin 1, DAN family BMP antagonist)

Organism: Homo sapiens
Source: CollecTRI2
Regulator class: other regulator or complex
Content: signed links from curated resources and from text mining of abstracts (ExTRI2); counts in brackets are statements of an increase or a decrease

Activated targets (1):
- CDKN1A (cyclin dependent kinase inhibitor 1A): GOA; PMID 12135612
